Carbon fixation and TCA cycle metabolic pathway responses to PEG and NO stress in Medicago sativa leaves
RNA-Seq uncovers endogenous NO-induced hormone signal transduction and carbon metabolism in response to PEG stress in alfalfa. Ying Zhao, et al. BMC Genomics. 2025;26(NA). PMC12101008, F4

Schematic diagram of carbon fixation and TCA cycle metabolic pathway responses to PEG and NO stress in Medicago sativa leaves. Transcripts encoding different enzymes are represented in black boxes. 1: ribulose-bisphosphate carboxylase (Ru-bisco); 2: phosphoglycerate kinase (PGK); 3: glyceraldehyde-3-phosphate dehydrogenase (GAPDH); 4: fructose-bisphosphate aldolase (FBA); 5: fructose-1,6-bisphosphatase (FBP); 6: triosephosphate isomerase (TPI); 7: sedoheptulose-bisphosphatase (SBP); 8: transketolase (TKT); 9: pyruvate dehydrogenase (PDH); 10: citrate synthase (CS); 11: aconitate hydratase (ACO); 12: isocitrate dehydrogenase (IDH); 13: α-oxoglutarate de-hydrogenase (α-KGDH); 14: succinyl-CoA synthetase (LSC); 15: succinate dehydrogenase (SDH); 16: malate dehydrogenase (MDH). Heat map showing gene expression of DEGs under each treatment. Red and green colors indicate up- and down-regulated transcripts, respectively. The column graphs represent changes in metabolites or catalase activity in Medicago sativa leaves. Green and red colors indicate up- and down-regulated transcripts, respectively. Data are means ± SE of three replicates (n = 3). Different letters indicate significant differences among treatments (Tukey test at P < 0.05)

Candidate Homo sapiens genes, from OCR of the figure and alias matching: AFM, GTF2A1L, STON1-GTF2A1L, FBXO3, MPEG1, POLG, TWNK
